Curated chemical-gene interactions, Comparative Toxicogenomics Database (part 4 of 5)
Organism: Homo sapiens

- [Tetrachlorodibenzodioxin co-treated with the compound] results in decreased expression of OTUB2 mRNA (PMID 29704546)
- [Tetrachlorodibenzodioxin co-treated with the compound] results in decreased expression of P2RY6 mRNA (PMID 29704546)
- the compound inhibits the reaction [Particulate Matter results in decreased expression of PAF1 mRNA] (PMID 28655636)
- the compound inhibits the reaction [Vehicle Emissions results in decreased expression of PAF1 mRNA] (PMID 28655636)
- the compound inhibits the reaction [Particulate Matter results in decreased expression of PAK4 mRNA] (PMID 28655636)
- the compound inhibits the reaction [Vehicle Emissions results in decreased expression of PAK4 mRNA] (PMID 28655636)
- the compound inhibits the reaction [Particulate Matter results in increased expression of PANX2 mRNA] (PMID 28655636)
- the compound inhibits the reaction [Vehicle Emissions results in increased expression of PANX2 mRNA] (PMID 28655636)
- the compound promotes the reaction [erastin results in increased cleavage of PARP1 protein] (PMID 38641223)
- [Tetrachlorodibenzodioxin co-treated with the compound] results in increased expression of PARP11 mRNA (PMID 29704546)
- the compound inhibits the reaction [Particulate Matter results in increased expression of PAXIP1-AS2 mRNA] (PMID 28655636)
- the compound inhibits the reaction [Vehicle Emissions results in increased expression of PAXIP1-AS2 mRNA] (PMID 28655636)
- the compound inhibits the reaction [Particulate Matter results in increased expression of PCDHA4 mRNA] (PMID 28655636)
- the compound inhibits the reaction [Vehicle Emissions results in increased expression of PCDHA4 mRNA] (PMID 28655636)
- [Tetrachlorodibenzodioxin co-treated with the compound] results in increased expression of PCK2 mRNA (PMID 29704546)
- [Tetrachlorodibenzodioxin co-treated with the compound] results in decreased expression of PCNA mRNA (PMID 29704546)
- [Tetrachlorodibenzodioxin co-treated with the compound] results in increased expression of PCNX2 mRNA (PMID 29704546)
- [Tetrachlorodibenzodioxin co-treated with the compound] results in decreased expression of PCSK9 mRNA (PMID 29704546)
- the compound inhibits the reaction [Tetrachlorodibenzodioxin results in increased expression of PDGFA mRNA] (PMID 23625689)
- the compound inhibits the reaction [Tetrachlorodibenzodioxin results in increased secretion of PDGFA protein] (PMID 23625689)
- [Tetrachlorodibenzodioxin co-treated with the compound] results in increased expression of PDK4 mRNA (PMID 29704546)
- [Tetrachlorodibenzodioxin co-treated with the compound] results in decreased expression of PEDS1-UBE2V1 mRNA (PMID 29704546)
- the compound inhibits the reaction [Tetrachlorodibenzodioxin results in decreased expression of PFKM mRNA] (PMID 23152189)
- the compound inhibits the reaction [Tetrachlorodibenzodioxin results in decreased expression of PGK1 mRNA] (PMID 23152189)
- the compound inhibits the reaction [Tetrachlorodibenzodioxin results in decreased expression of PGM1 mRNA] (PMID 23152189)
- the compound inhibits the reaction [Particulate Matter results in decreased expression of PHETA1 mRNA] (PMID 28655636)
- the compound inhibits the reaction [Vehicle Emissions results in decreased expression of PHETA1 mRNA] (PMID 28655636)
- [Tetrachlorodibenzodioxin co-treated with the compound] results in decreased expression of PHLDA2 mRNA (PMID 29704546)
- the compound inhibits the reaction [Particulate Matter results in decreased expression of PHYKPL mRNA] (PMID 28655636)
- the compound inhibits the reaction [Vehicle Emissions results in decreased expression of PHYKPL mRNA] (PMID 28655636)
- the compound inhibits the reaction [Particulate Matter results in increased expression of PIGA mRNA] (PMID 28655636)
- the compound inhibits the reaction [Vehicle Emissions results in increased expression of PIGA mRNA] (PMID 28655636)
- the compound inhibits the reaction [Particulate Matter results in decreased expression of PIGX mRNA] (PMID 28655636)
- the compound inhibits the reaction [Vehicle Emissions results in decreased expression of PIGX mRNA] (PMID 28655636)
- the compound inhibits the reaction [Tetrachlorodibenzodioxin results in decreased expression of PKM mRNA] (PMID 23152189)
- [Tetrachlorodibenzodioxin co-treated with the compound] results in decreased expression of PMEPA1 mRNA (PMID 29704546)
- the compound inhibits the reaction [Particulate Matter results in decreased expression of PNPLA8 mRNA] (PMID 28655636)
- the compound inhibits the reaction [Vehicle Emissions results in decreased expression of PNPLA8 mRNA] (PMID 28655636)
- the compound inhibits the reaction [Particulate Matter results in increased expression of POLR2F mRNA] (PMID 28655636)
- the compound inhibits the reaction [Vehicle Emissions results in increased expression of POLR2F mRNA] (PMID 28655636)
- the compound inhibits the reaction [3,4,5,3',4'-pentachlorobiphenyl results in decreased expression of PPARG mRNA] (PMID 25304490)
- the compound inhibits the reaction [Particulate Matter results in decreased expression of PRDX1 mRNA] (PMID 28655636)
- the compound inhibits the reaction [Vehicle Emissions results in decreased expression of PRDX1 mRNA] (PMID 28655636)
- [Tetrachlorodibenzodioxin co-treated with the compound] results in increased expression of PREPL mRNA (PMID 29704546)
- the compound inhibits the reaction [Particulate Matter results in increased expression of PRKAR1B mRNA] (PMID 28655636)
- the compound inhibits the reaction [Vehicle Emissions results in increased expression of PRKAR1B mRNA] (PMID 28655636)
- the compound inhibits the reaction [Kynurenine results in increased expression of PRKN protein] (PMID 37979659)
- the compound inhibits the reaction [Kynurenine promotes the reaction [[Medroxyprogesterone Acetate co-treated with Cyclic AMP] results in increased expression of PRL mRNA]] (PMID 32781018)
- the compound inhibits the reaction [[Medroxyprogesterone Acetate co-treated with Cyclic AMP] results in increased expression of PRL mRNA] (PMID 32781018)
- the compound inhibits the reaction [Tryptophan promotes the reaction [[Medroxyprogesterone Acetate co-treated with Cyclic AMP] results in increased expression of PRL mRNA]] (PMID 32781018)
- the compound inhibits the reaction [Particulate Matter results in increased expression of PRMT9 mRNA] (PMID 28655636)
- the compound inhibits the reaction [Vehicle Emissions results in increased expression of PRMT9 mRNA] (PMID 28655636)
- the compound inhibits the reaction [Particulate Matter results in decreased expression of PRR5L mRNA] (PMID 28655636)
- the compound inhibits the reaction [Vehicle Emissions results in decreased expression of PRR5L mRNA] (PMID 28655636)
- [Tetrachlorodibenzodioxin co-treated with the compound] results in decreased expression of PRRG2 mRNA (PMID 29704546)
- [Tetrachlorodibenzodioxin co-treated with the compound] results in decreased expression of PTGES3P3 mRNA (PMID 29704546)
- the compound inhibits the reaction [3,4,5,3',4'-pentachlorobiphenyl results in increased expression of PTGS2 mRNA] (PMID 21513769)
- the compound inhibits the reaction [Chlorpyrifos results in increased expression of PTGS2 protein] (PMID 34424684)
- the compound inhibits the reaction [Tetrachlorodibenzodioxin results in increased expression of PTGS2 mRNA] (PMID 23625689)
- the compound inhibits the reaction [Tetrachlorodibenzodioxin results in increased expression of PTPN6 mRNA] (PMID 27546522)
- [Tetrachlorodibenzodioxin co-treated with the compound] results in decreased expression of PXMP4 mRNA (PMID 29704546)
- the compound inhibits the reaction [hydroquinone results in increased expression of PYCARD protein] (PMID 36646296)
- the compound inhibits the reaction [Particulate Matter results in increased expression of RAB17 mRNA] (PMID 28655636)
- the compound inhibits the reaction [Vehicle Emissions results in increased expression of RAB17 mRNA] (PMID 28655636)
- the compound inhibits the reaction [Particulate Matter results in decreased expression of RAB18 mRNA] (PMID 28655636)
- the compound inhibits the reaction [Vehicle Emissions results in decreased expression of RAB18 mRNA] (PMID 28655636)
- the compound inhibits the reaction [Particulate Matter results in decreased expression of RAB23 mRNA] (PMID 28655636)
- the compound inhibits the reaction [Vehicle Emissions results in decreased expression of RAB23 mRNA] (PMID 28655636)
- the compound inhibits the reaction [Particulate Matter results in decreased expression of RAB29 mRNA] (PMID 28655636)
- the compound inhibits the reaction [Vehicle Emissions results in decreased expression of RAB29 mRNA] (PMID 28655636)
- the compound inhibits the reaction [Particulate Matter results in increased expression of RAB37 mRNA] (PMID 28655636)
- the compound inhibits the reaction [Vehicle Emissions results in increased expression of RAB37 mRNA] (PMID 28655636)
- [Tetrachlorodibenzodioxin co-treated with the compound] results in increased expression of RAB38 mRNA (PMID 29704546)
- the compound inhibits the reaction [Particulate Matter results in decreased expression of RAB5IF mRNA] (PMID 28655636)
- the compound inhibits the reaction [Vehicle Emissions results in decreased expression of RAB5IF mRNA] (PMID 28655636)
- the compound inhibits the reaction [Particulate Matter results in decreased expression of RAD17 mRNA] (PMID 28655636)
- the compound inhibits the reaction [Vehicle Emissions results in decreased expression of RAD17 mRNA] (PMID 28655636)
- the compound inhibits the reaction [Particulate Matter results in increased expression of RAP1B mRNA] (PMID 28655636)
- the compound inhibits the reaction [Vehicle Emissions results in increased expression of RAP1B mRNA] (PMID 28655636)
- the compound inhibits the reaction [Particulate Matter results in decreased expression of RAPGEF3 mRNA] (PMID 28655636)
- the compound inhibits the reaction [Vehicle Emissions results in decreased expression of RAPGEF3 mRNA] (PMID 28655636)
- the compound inhibits the reaction [Particulate Matter results in decreased expression of RBM19 mRNA] (PMID 28655636)
- the compound inhibits the reaction [Vehicle Emissions results in decreased expression of RBM19 mRNA] (PMID 28655636)
- [Tetrachlorodibenzodioxin co-treated with the compound] results in increased expression of RBM20 mRNA (PMID 29704546)
- [Tetrachlorodibenzodioxin co-treated with the compound] results in decreased expression of RBM39 mRNA (PMID 29704546)
- [Tetrachlorodibenzodioxin co-treated with the compound] results in decreased expression of RBMY2FP mRNA (PMID 29704546)
- [Tetrachlorodibenzodioxin co-treated with the compound] results in increased expression of RDX mRNA (PMID 29704546)
- the compound inhibits the reaction [hydroquinone results in increased phosphorylation of RELA protein] (PMID 36646296)
- the compound inhibits the reaction [Particulate Matter results in decreased expression of RHNO1 mRNA] (PMID 28655636)
- the compound inhibits the reaction [Vehicle Emissions results in decreased expression of RHNO1 mRNA] (PMID 28655636)
- the compound inhibits the reaction [Particulate Matter results in decreased expression of RIC8A mRNA] (PMID 28655636)
- the compound inhibits the reaction [Vehicle Emissions results in decreased expression of RIC8A mRNA] (PMID 28655636)
- [Tetrachlorodibenzodioxin co-treated with the compound] results in increased expression of RMND1 mRNA (PMID 29704546)
- [Tetrachlorodibenzodioxin co-treated with the compound] results in increased expression of RNASE4 mRNA (PMID 29704546)
- the compound inhibits the reaction [Particulate Matter results in decreased expression of RNF146 mRNA] (PMID 28655636)
- the compound inhibits the reaction [Vehicle Emissions results in decreased expression of RNF146 mRNA] (PMID 28655636)
- the compound inhibits the reaction [Particulate Matter results in decreased expression of RNF19A mRNA] (PMID 28655636)
- the compound inhibits the reaction [Vehicle Emissions results in decreased expression of RNF19A mRNA] (PMID 28655636)
- the compound inhibits the reaction [Particulate Matter results in increased expression of RNF214 mRNA] (PMID 28655636)
- the compound inhibits the reaction [Vehicle Emissions results in increased expression of RNF214 mRNA] (PMID 28655636)
- [Tetrachlorodibenzodioxin co-treated with the compound] results in increased expression of RNF215 mRNA (PMID 29704546)
- [Tetrachlorodibenzodioxin co-treated with the compound] results in increased expression of RNF217 mRNA (PMID 29704546)
- [Tetrachlorodibenzodioxin co-treated with the compound] results in decreased expression of RPPH1 mRNA (PMID 29704546)
- the compound inhibits the reaction [alpinetin inhibits the reaction [TNF protein results in increased phosphorylation of RPS6 protein]] (PMID 31676321)
- [Tetrachlorodibenzodioxin co-treated with the compound] results in increased expression of RPS6KA3 mRNA (PMID 29704546)
- the compound inhibits the reaction [alpinetin inhibits the reaction [TNF protein results in increased phosphorylation of RPS6KB1 protein]] (PMID 31676321)
- [Tetrachlorodibenzodioxin co-treated with the compound] results in increased expression of RPS6KC1 mRNA (PMID 29704546)
- [Tetrachlorodibenzodioxin co-treated with the compound] results in decreased expression of RTKN mRNA (PMID 29704546)
- the compound inhibits the reaction [Tetrachlorodibenzodioxin results in increased expression of RUNX2 mRNA] (PMID 23625689)
- the compound inhibits the reaction [Particulate Matter results in decreased expression of RXRB mRNA] (PMID 28655636)
- the compound inhibits the reaction [Vehicle Emissions results in decreased expression of RXRB mRNA] (PMID 28655636)
- the compound inhibits the reaction [Particulate Matter results in increased expression of SBSN mRNA] (PMID 28655636)
- the compound inhibits the reaction [Vehicle Emissions results in increased expression of SBSN mRNA] (PMID 28655636)
- the compound inhibits the reaction [Particulate Matter results in increased expression of SCAF8 mRNA] (PMID 28655636)
- the compound inhibits the reaction [Vehicle Emissions results in increased expression of SCAF8 mRNA] (PMID 28655636)
- [Tetrachlorodibenzodioxin co-treated with the compound] results in increased expression of SCARA3 mRNA (PMID 29704546)
- the compound inhibits the reaction [Particulate Matter results in increased expression of SCNN1A mRNA] (PMID 28655636)
- the compound inhibits the reaction [Vehicle Emissions results in increased expression of SCNN1A mRNA] (PMID 28655636)
- the compound inhibits the reaction [Particulate Matter results in increased expression of SCNN1D mRNA] (PMID 28655636)
- the compound inhibits the reaction [Vehicle Emissions results in increased expression of SCNN1D mRNA] (PMID 28655636)
- [Tetrachlorodibenzodioxin co-treated with the compound] results in decreased expression of SDC1 mRNA (PMID 29704546)
- the compound inhibits the reaction [Particulate Matter results in decreased expression of SENP1 mRNA] (PMID 28655636)
- the compound inhibits the reaction [Vehicle Emissions results in decreased expression of SENP1 mRNA] (PMID 28655636)
- the compound inhibits the reaction [Particulate Matter results in increased expression of SEPTIN5 mRNA] (PMID 28655636)
- the compound inhibits the reaction [Vehicle Emissions results in increased expression of SEPTIN5 mRNA] (PMID 28655636)
- the compound inhibits the reaction [Tetrachlorodibenzodioxin results in increased expression of SERPINB2 mRNA] (PMID 23625689)
- the compound inhibits the reaction [Particulate Matter results in increased expression of SETD7 mRNA] (PMID 28655636)
- the compound inhibits the reaction [Vehicle Emissions results in increased expression of SETD7 mRNA] (PMID 28655636)
- [Tetrachlorodibenzodioxin co-treated with the compound] results in decreased expression of SFMBT2 mRNA (PMID 29704546)
- [Tetrachlorodibenzodioxin co-treated with the compound] results in decreased expression of SIPA1L2 mRNA (PMID 29704546)
- [Tetrachlorodibenzodioxin co-treated with the compound] results in increased expression of SLC1A4 mRNA (PMID 29704546)
- the compound inhibits the reaction [Tetrachlorodibenzodioxin results in increased expression of SLC22A4 mRNA] (PMID 23625689)
- [the compound inhibits the reaction [Ethanol co-treated with Benzo(a)pyrene]] which results in increased expression of SLC25A28 mRNA (PMID 35412187)
- the compound inhibits the reaction [Particulate Matter results in decreased expression of SLC29A1 mRNA] (PMID 28655636)
- the compound inhibits the reaction [Vehicle Emissions results in decreased expression of SLC29A1 mRNA] (PMID 28655636)
- the compound inhibits the reaction [Tetrachlorodibenzodioxin results in decreased expression of SLC2A1 mRNA] (PMID 23152189)
- the compound inhibits the reaction [Particulate Matter results in increased expression of SLC35A1 mRNA] (PMID 28655636)
- the compound inhibits the reaction [Vehicle Emissions results in increased expression of SLC35A1 mRNA] (PMID 28655636)
- [Tetrachlorodibenzodioxin co-treated with the compound] results in decreased expression of SLC35E4 mRNA (PMID 29704546)
- the compound inhibits the reaction [Particulate Matter results in decreased expression of SLC39A9 mRNA] (PMID 28655636)
- the compound inhibits the reaction [Vehicle Emissions results in decreased expression of SLC39A9 mRNA] (PMID 28655636)
- the compound inhibits the reaction [Tetrachlorodibenzodioxin results in increased expression of SLC3A2 mRNA] (PMID 23625689)
- the compound inhibits the reaction [Vehicle Emissions results in increased expression of SLC3A2 mRNA] (PMID 26621329)
- [the compound inhibits the reaction [Ethanol co-treated with Benzo(a)pyrene]] which results in increased expression of SLC40A1 mRNA (PMID 35412187)
- [Tetrachlorodibenzodioxin co-treated with the compound] results in decreased expression of SLC43A2 mRNA (PMID 29704546)
- the compound inhibits the reaction [Particulate Matter results in increased expression of SLC50A1 mRNA] (PMID 28655636)
- the compound inhibits the reaction [Vehicle Emissions results in increased expression of SLC50A1 mRNA] (PMID 28655636)
- the compound inhibits the reaction [erastin results in increased expression of SLC7A11 protein] (PMID 38641223)
- the compound inhibits the reaction [[indol-3-yl pyruvic acid co-treated with erastin] results in increased expression of SLC7A11 protein] (PMID 38641223)
- the compound inhibits the reaction [Vehicle Emissions results in increased expression of SLC7A5 mRNA] (PMID 26621329)
- [Tetrachlorodibenzodioxin co-treated with the compound] results in increased expression of SLCO1B3 mRNA (PMID 29704546)
- the compound inhibits the reaction [Particulate Matter results in decreased expression of SLCO3A1 mRNA] (PMID 28655636)
- the compound inhibits the reaction [Vehicle Emissions results in decreased expression of SLCO3A1 mRNA] (PMID 28655636)
- the compound inhibits the reaction [Particulate Matter results in increased expression of SLIRP mRNA] (PMID 28655636)
- the compound inhibits the reaction [Vehicle Emissions results in increased expression of SLIRP mRNA] (PMID 28655636)
- the compound inhibits the reaction [Particulate Matter results in increased expression of SMAP2 mRNA] (PMID 28655636)
- the compound inhibits the reaction [Vehicle Emissions results in increased expression of SMAP2 mRNA] (PMID 28655636)
- the compound inhibits the reaction [Particulate Matter results in decreased expression of SMIM1 mRNA] (PMID 28655636)
- the compound inhibits the reaction [Vehicle Emissions results in decreased expression of SMIM1 mRNA] (PMID 28655636)
- the compound inhibits the reaction [Particulate Matter results in decreased expression of SNHG29 mRNA] (PMID 28655636)
- the compound inhibits the reaction [Vehicle Emissions results in decreased expression of SNHG29 mRNA] (PMID 28655636)
- [Tetrachlorodibenzodioxin co-treated with the compound] results in increased expression of SNORD15B mRNA (PMID 29704546)
- [Tetrachlorodibenzodioxin co-treated with the compound] results in increased expression of SNORD3D mRNA (PMID 29704546)
- the compound inhibits the reaction [Particulate Matter results in increased expression of SNRPD2 mRNA] (PMID 28655636)
- the compound inhibits the reaction [Vehicle Emissions results in increased expression of SNRPD2 mRNA] (PMID 28655636)
- the compound inhibits the reaction [Particulate Matter results in decreased expression of SOCS2 mRNA] (PMID 28655636)
- the compound inhibits the reaction [Vehicle Emissions results in decreased expression of SOCS2 mRNA] (PMID 28655636)
- the compound inhibits the reaction [Benzo(a)pyrene results in increased expression of SOCS3 protein] (PMID 31748929)
- [Tetrachlorodibenzodioxin co-treated with the compound] results in decreased expression of SOX18 mRNA (PMID 29704546)
- the compound inhibits the reaction [1,12-benzoperylene results in increased expression of SOX9 mRNA] (PMID 35182551)
- the compound inhibits the reaction [Tetrachlorodibenzodioxin results in decreased expression of SOX9 mRNA] (PMID 29704546)
- the compound inhibits the reaction [Particulate Matter results in decreased expression of SP140L mRNA] (PMID 28655636)
- the compound inhibits the reaction [Vehicle Emissions results in decreased expression of SP140L mRNA] (PMID 28655636)
- the compound inhibits the reaction [Particulate Matter results in increased expression of SPAST mRNA] (PMID 28655636)
- the compound inhibits the reaction [Vehicle Emissions results in increased expression of SPAST mRNA] (PMID 28655636)
- the compound inhibits the reaction [Particulate Matter results in decreased expression of SPATS2L mRNA] (PMID 28655636)
- the compound inhibits the reaction [Vehicle Emissions results in decreased expression of SPATS2L mRNA] (PMID 28655636)
- the compound inhibits the reaction [[alpinetin co-treated with TNF protein] results in decreased expression of SQSTM1 protein] (PMID 31676321)
- the compound inhibits the reaction [Particulate Matter results in decreased expression of SRA1 mRNA] (PMID 28655636)
- the compound inhibits the reaction [Vehicle Emissions results in decreased expression of SRA1 mRNA] (PMID 28655636)
- the compound inhibits the reaction [Particulate Matter results in increased expression of SRP19 mRNA] (PMID 28655636)
- the compound inhibits the reaction [Vehicle Emissions results in increased expression of SRP19 mRNA] (PMID 28655636)
- [Tetrachlorodibenzodioxin co-treated with the compound] results in decreased expression of SRP54 mRNA (PMID 29704546)
- the compound inhibits the reaction [Particulate Matter results in increased expression of SSR1 mRNA] (PMID 28655636)
- the compound inhibits the reaction [Vehicle Emissions results in increased expression of SSR1 mRNA] (PMID 28655636)
- the compound inhibits the reaction [Particulate Matter results in decreased expression of STAG3L1 mRNA] (PMID 28655636)
- the compound inhibits the reaction [Vehicle Emissions results in decreased expression of STAG3L1 mRNA] (PMID 28655636)
- the compound inhibits the reaction [Particulate Matter results in decreased expression of STAU2 mRNA] (PMID 28655636)
- the compound inhibits the reaction [Vehicle Emissions results in decreased expression of STAU2 mRNA] (PMID 28655636)
- [Tetrachlorodibenzodioxin co-treated with the compound] results in increased expression of STC2 mRNA (PMID 29704546)
- the compound inhibits the reaction [Particulate Matter results in decreased expression of SURF2 mRNA] (PMID 28655636)
- the compound inhibits the reaction [Vehicle Emissions results in decreased expression of SURF2 mRNA] (PMID 28655636)
- the compound inhibits the reaction [[TNF protein co-treated with alpinetin co-treated with benzyloxycarbonylleucyl-leucyl-leucine aldehyde] results in increased ubiquitination of SUV39H1 protein] (PMID 31676321)
- the compound inhibits the reaction [[TNF protein co-treated with alpinetin] results in decreased expression of SUV39H1 protein] (PMID 31676321)
- [Tetrachlorodibenzodioxin co-treated with the compound] results in decreased expression of TAPBPL mRNA (PMID 29704546)
- [Tetrachlorodibenzodioxin co-treated with the compound] results in decreased expression of TBC1D3D mRNA (PMID 29704546)
- [Tetrachlorodibenzodioxin co-treated with the compound] results in decreased expression of TBX18 mRNA (PMID 29704546)
- [Tetrachlorodibenzodioxin co-treated with the compound] results in increased expression of TCIM mRNA (PMID 29704546)
- the compound inhibits the reaction [Particulate Matter results in decreased expression of TDRP mRNA] (PMID 28655636)
- the compound inhibits the reaction [Vehicle Emissions results in decreased expression of TDRP mRNA] (PMID 28655636)
- the compound inhibits the reaction [Particulate Matter results in decreased expression of TEAD4 mRNA] (PMID 28655636)
- the compound inhibits the reaction [Vehicle Emissions results in decreased expression of TEAD4 mRNA] (PMID 28655636)
- [the compound inhibits the reaction [Ethanol co-treated with Benzo(a)pyrene]] which results in decreased expression of TF mRNA (PMID 35412187)
- [Tetrachlorodibenzodioxin co-treated with the compound] results in decreased expression of TFAMP1 mRNA (PMID 29704546)
- the compound inhibits the reaction [Particulate Matter results in decreased expression of THAP7 mRNA] (PMID 28655636)
- the compound inhibits the reaction [Vehicle Emissions results in decreased expression of THAP7 mRNA] (PMID 28655636)
- the compound inhibits the reaction [Particulate Matter results in decreased expression of THAP9-AS1 mRNA] (PMID 28655636)
- the compound inhibits the reaction [Vehicle Emissions results in decreased expression of THAP9-AS1 mRNA] (PMID 28655636)
- the compound inhibits the reaction [Tetrachlorodibenzodioxin results in increased expression of TIPARP mRNA] (PMID 23625689, 29738842)
- [Tetrachlorodibenzodioxin co-treated with the compound] results in decreased expression of TMEM120B mRNA (PMID 29704546)
- [Tetrachlorodibenzodioxin co-treated with the compound] results in decreased expression of TMEM156 mRNA (PMID 29704546)
- the compound inhibits the reaction [Particulate Matter results in decreased expression of TMEM161A mRNA] (PMID 28655636)
- the compound inhibits the reaction [Vehicle Emissions results in decreased expression of TMEM161A mRNA] (PMID 28655636)
- [Tetrachlorodibenzodioxin co-treated with the compound] results in increased expression of TMEM167B mRNA (PMID 29704546)
- [Tetrachlorodibenzodioxin co-treated with the compound] results in decreased expression of TMEM168 mRNA (PMID 29704546)
- the compound inhibits the reaction [Particulate Matter results in increased expression of TMEM25 mRNA] (PMID 28655636)
- the compound inhibits the reaction [Vehicle Emissions results in increased expression of TMEM25 mRNA] (PMID 28655636)
- the compound inhibits the reaction [Particulate Matter results in increased expression of TMEM278 mRNA] (PMID 28655636)
- the compound inhibits the reaction [Vehicle Emissions results in increased expression of TMEM278 mRNA] (PMID 28655636)
- the compound inhibits the reaction [Particulate Matter results in increased expression of TMEM98 mRNA] (PMID 28655636)
- the compound inhibits the reaction [Vehicle Emissions results in increased expression of TMEM98 mRNA] (PMID 28655636)
- [Tetrachlorodibenzodioxin co-treated with the compound] results in decreased expression of TNC mRNA (PMID 29704546)

Compound: 2-methyl-2H-pyrazole-3-carboxylic acid (2-methyl-4-o-tolylazophenyl)amide (MeSH C511621)
